No Time for Transcription—Rapid Auxin Responses in Plants
No Time for Transcription—Rapid Auxin Responses in Plants. Shiv Mani Dubey, et al. Cold Spring Harb Perspect Biol. 2021 Aug;13(8):a039891. PMC8327833, F2

Schematic model of nontranscriptional auxin signaling at the cellular level. (A) Auxin entering the cell by influx or diffusion activates the TIR1/AFB receptors in the nucleus or possibly in the cytoplasm. Further, these receptors activate Ca2+ and H+ fluxes at the plasma membrane (PM) via an unknown signaling branch and lead to root growth inhibition. (B) Auxin activates ROPs (Rho of plants) by unknown mechanism(s), possibly via the TMK1 receptor. Lipid composition and organization of the membrane play a key role (magenta triangles). Activation by cytoplasmic auxin has not been excluded (C). Activated ROPs trigger downstream events including changes in PIN endomembrane trafficking, cytoskeletal reorganization, and activation of the TOR (target of rapamycin) pathway.
